MNXR193247: reaction in the MetaNetX namespace

Reaction: a (2R,3S)-leucocyanidin (MNXM1132389) + a reduced two electron carrier (MNXM36) = (2R,3S)-catechin (MNXM734430) + Acceptor (MNXM8975) + H2O (WATER)
Not balanced or not checked.
Compounds:
- a (2R,3S)-leucocyanidin (MNXM1132389; metacycM:CPD-23494), C15H14O7, charge 0, SMILES OC1=CC2=C(C(O)=C1)C(O)[C@H](O)[C@@H](C1=CC(O)=C(O)C=C1)O2
- a reduced two electron carrier (MNXM36; metacycM:Donor-H2), H4*, charge 0, SMILES [H][*]([H])([H])[H]
- (2R,3S)-catechin (MNXM734430; chebi:15600), C15H14O6, charge 0, SMILES OC1=CC2=C(C[C@H](O)[C@@H](C3=CC(O)=C(O)C=C3)O2)C(O)=C1
- Acceptor (MNXM8975; keggC:C00028)
- H2O (WATER; mnx:WATER), H2O, charge 0, SMILES [H]O[H]

The same reaction in each source database:
- MetaCyc RXN-21598: (+)-catechin + an oxidized electron carrier + H2O => a (2R,3S)-leucocyanidin + a reduced two electron carrier
